UBE2D1: pathway-derived functional interactions
Reactome functional interaction network. Organism: Homo sapiens.

- UBE2D1 acts on [activation, same complex, shared input] SUMO1.
- UBE2D1 acts on [activation] CTBP1, PLAT.
- UBE2D1 acts on [catalysis, inhibition, same complex, shared input] CDK2.
- UBE2D1 acts on [catalysis, same complex, shared input] RIPK1.
- UBE2D1 acts on [catalysis] CD14, CDC6, CDT1, GMNN, LY96, SMAD1, SMAD2, SMAD3, SMAD4, SMAD5, SMAD9, TICAM1, TICAM2, TLR3, TLR4.
- UBE2D1 acts on and is acted on by [activation] EGF, EGFR.
- UBE2D1 acts on and is acted on by [catalysis, same complex, shared input] ANAPC1, ANAPC10, ANAPC11, ANAPC15, ANAPC16, ANAPC2, ANAPC4, ANAPC5, ANAPC7, BCL10, BUB1B, BUB3, CDC16, CDC20, CDC23, CDC26, CDC27, CDK1, MAD2L1, RNF181, RPS27A, UBA52, UBB, UBC, UBE2C, UBE2E1, UBE2S.
- UBE2D1 acts on and is acted on by [catalysis, shared input] UBE2D2, UBE2D3, UBE2N.
- UBE2D1 acts on and is inhibited (-) by [activation, inhibition, same complex, shared input] EHMT1, EHMT2.
- UBE2D1 acts on and is inhibited (-) by [activation, inhibition] TP53, VENTX.
- UBE2D1 is acted on by [activation] AKT1, CPB2, PLG, UBE3A.
- UBE2D1 is acted on by [catalysis, same complex, shared input] CCNB1, PLK1, SKP1.
- UBE2D1 is acted on by [catalysis, shared input] BTRC, CRY1, CRY2, CSF3, CSF3R, CUL1, CUL5, EGLN1, EGLN3, EPAS1, FBXL3, FBXW11, HCK, HIF1A, HIF3A, JAK1, JAK2, LIMD1, LYN, RNF7, SOCS1, SOCS3, SYK, TYK2.
- UBE2D1 is acted on by [catalysis] ADRM1, PSMA1, PSMA2, PSMA3, PSMA4, PSMA5, PSMA6, PSMA7, PSMB1, PSMB2, PSMB3, PSMB4, PSMB5, PSMB6, PSMB7, PSMC1, PSMC2, PSMC3, PSMC4, PSMC5, PSMC6, PSMD1, PSMD11, PSMD12, PSMD13, PSMD14, PSMD2, PSMD3, PSMD6, PSMD7, PSMD8, SEM1.
- UBE2D1 is functionally linked, without direction, to [activation, inhibition, same complex, shared input] MDM2.
- UBE2D1 is functionally linked, without direction, to [catalysis, inhibition, same complex, shared input] RBX1, VHL.
- UBE2D1 is functionally linked, without direction, to [catalysis, inhibition, shared input] CCDC22, COMMD1, CUL2, ELOB, ELOC.
- UBE2D1 is functionally linked, without direction, to [same complex, same reaction] CBL.
- UBE2D1 is functionally linked, without direction, to [same complex, shared input] AURKA, AURKB, CFLAR, CREBBP, EP300, FZR1, MIB2, NEK2, OTUB1, PEX10, PEX12, PEX13, PEX14, PEX2, PEX5, PEX7, PTTG1, RB1, SAE1, SKP2, SUMO2, SUMO3, TNF, TNFRSF1A, TRADD, TRAF2, YY1.
- UBE2D1 is functionally linked, without direction, to [same complex] BIRC2, BIRC3, CKS1B, FBXO2, NEDD8.
- UBE2D1 is functionally linked, without direction, to [same reaction, shared input] NFKB1, RELA.
- UBE2D1 is functionally linked, without direction, to [same reaction] CEBPB.
- UBE2D1 is functionally linked, without direction, to [shared input] FBXL21P, NFKBIA, UBA1, UBA6.
- UBE2D1 is inhibited by (-) [inhibition] CDKN1A, CDKN1B, HSPA1B, UBXN7.